MyD88-independent TLR4 cascade

Organism: Homo sapiens
Source: Reactome R-HSA-166166; GO: MyD88-independent toll-like receptor signaling pathway (GO:0002756)

The MyD88-independent signaling pathway is shared by TLR3 and TLR4 cascades. TIR-domain-containing adapter-inducing interferon-beta (TRIF or TICAM1) is a key adapter molecule in transducing signals from TLR3 and TLR4 in a MyD88-independent manner (Yamamoto M et al. 2003a). TRIF is recruited to the ligand-stimulated TLR3 or 4 complex via its TIR domain. TLR3 directly binds TRIF (Oshiumi H et al 2003). In contrast, the TLR4-mediated signaling pathway requires two adapter molecules, TRAM (TRIF-related adapter molecule or TICAM2) and TRIF. TRAM(TICAM2) is thought to bridge the activated TLR4 complex and TRIF (Yamamoto M et al. 2003b, Tanimura N et al. 2008, Kagan LC et al. 2008).
TRIF recruitment to the TLR complex stimulates distinct pathways leading to the production of type I interferons (IFNs) and pro-inflammatory cytokines and to the induction of programmed cell death.
References, PMID: 14556004, 18297073, 12855817, 18222170, 12539043, 15276183

Part of: Toll Like Receptor 4 (TLR4) Cascade
Sub-pathways:
- TRIF (TICAM1)-mediated TLR4 signaling

Steps in order:

Step 1: TRAM:TLR4:LY96:LPS:CD14 recruits TRIF (TICAM1)
Equation: 2 TICAM1 [cytosol] + TRAM:TLR4:LY96:LPS:CD14 [endosome membrane] => TRIF:TRAM:TLR4:LY96:LPS:CD14 [endosome membrane]
TRIF (TICAM1) mediates the MyD88-independent pathway from TLR4.
Where:
  TRAM:TLR4:LY96:LPS:CD14 = complex of 2 MyrG-p-S16-TICAM2, TLR4:LY96:LPS:CD14
  MyrG-p-S16-TICAM2: with N-myristoylglycine at 2, O-phospho-L-serine at 16
  TLR4:LY96:LPS:CD14 = complex of 2 TLR4:LY96, 2 GPI-N345-CD14, 2 LPS
  TLR4:LY96 = complex of LY96, TLR4
  GPI-N345-CD14: with N-asparaginyl-glycosylphosphatidylinositolethanolamine at 345
  LPS = lipopolysaccharide
  TRIF:TRAM:TLR4:LY96:LPS:CD14 = complex of 2 TICAM1, TRAM:TLR4:LY96:LPS:CD14
References, PMID: 14556004, 14517278, 12855817
Followed by: step 2
Leads on, in another pathway, to: Activated TLR4:TICAM1 recruits TRAF6 (in TRAF6-mediated induction of TAK1 complex within TLR4 complex); TRAF3 binds TRIF:activated TLR4 complex (in Activation of IRF3, IRF7 mediated by TBK1, IKKε (IKBKE)); TRIF:activated TLR3/TLR4 complex recruits RIP1 (in IKK complex recruitment mediated by RIP1)

Step 2: SARM binds TICAM1:TRAM:TLR4:LY96:LPS:CD14
Equation: TRIF:TRAM:TLR4:LY96:LPS:CD14 [endosome membrane] + SARM-1 (SARM1) [cytosol] => SARM:TICAM1:activated TLR4 [endosome membrane]
SARM (sterile alpha-and armadillo-motif-containing protein) is a TIR-domain-containing adaptor, which functions as a negative regulator of TRIF (TICAM1)-dependent Toll-like receptor signaling in humans. A pairwise yeast two-hybrid assay demonstrated that SARM is capable of binding directly to TICAM1 (Carty M et al. 2006). GST pulldown studies suggest that protein-protein interactions occur between the TIR domains of SARM and TICAM1 (Carlsson E et al. 2016). The complex of TICAM1:SARM is thought to inhibit downstream TRIF signaling by preventing the recruitment of TRIF effector proteins (Carty M et al. 2006).
LPS treatment led to a rapid increase of the SARM expression in peripheral blood mononuclear cells (PBMCs) and as a result an increased association between SARM and TICAM1 (Carty M et al. 2006). Moreover, suppression of endogenous SARM expression by siRNA led to enhanced TLR4-dependent gene induction in both transformed HEK293 and primary PBMC cells, while endotoxin-tolerant human monocytes showed increased expression of SARM and decreased activation of TICAM1-dependent cytokines (Carty M et al. 2006; Piao W et al. 2009). Thus, SARM negatively regulates TICAM1 (TRIF)-dependent TLR4 signaling pathway.
Where:
  SARM:TICAM1:activated TLR4 = complex of TRIF:TRAM:TLR4:LY96:LPS:CD14, SARM-1 (SARM1)
References, PMID: 26592460, 19656901, 16964262

Participating genes (sub-pathways included) (109): AGER, ALPK1, APP, ATF1, ATF2, BIRC2, BIRC3, BTRC, CASP8, CD14, CHUK, CREB1, CUL1, DUSP3, DUSP4, DUSP6, DUSP7, ELK1, FADD, FBXW11, FOS, HMGB1, IKBIP, IKBKB, IKBKE, IKBKG, IRAK1, IRAK2, IRF3, IRF7, JUN, LRRC14, LY96, MAP2K1, MAP2K3, MAP2K4, MAP2K6, MAP2K7, MAP3K7, MAP3K8, MAPK1, MAPK10, MAPK11, MAPK14, MAPK3, MAPK7, MAPK8, MAPK9, MAPKAPK2, MAPKAPK3, MEF2A, MEF2C, N4BP1, NFKB1, NFKB2, NFKBIA, NFKBIB, NKIRAS1, NKIRAS2, NLRC5, NLRX1, NOD1, NOD2, OPTN, PPP2CA, PPP2CB, PPP2R1A, PPP2R1B, PPP2R5D, PTPN11, RELA, RIPK1, RIPK2, RIPK3, RPS27A, RPS6KA1, RPS6KA2, RPS6KA3, RPS6KA5, S100A12, S100B, SAA1, SARM1, SKP1, TAB1, TAB2, TAB3, TANK, TBK1, TICAM1, TICAM2, TIFA, TLR4, TNIP2, TP53, TRAF2, TRAF3, TRAF6, UBA52, UBB, UBC, UBE2D1, UBE2D2, UBE2D3, UBE2N, UBE2V1, USP14, USP18, VRK3
Severe acute respiratory syndrome coronavirus 2 genes: N